EC 2.4.1.261: dolichyl-P-Man:Man8GlcNAc2-PP-dolichol alpha-1,2-mannosyltransferase

Reaction catalysed:
- an alpha-D-Man-(1->2)-alpha-D-Man-(1->2)-alpha-D-Man-(1->3)-[alpha-D-Man-(1->2)-alpha-D-Man-(1->3)-[alpha-D-Man-(1->6)]-alpha-D-Man-(1->6)]-beta-D-Man-(1->4)-beta-D-GlcNAc-(1->4)-alpha-D-GlcNAc-diphospho-di-trans,poly-cis-dolichol + a di-trans,poly-cis-dolichyl beta-D-mannosyl phosphate = an alpha-D-Man-(1->2)-alpha-D-Man-(1->2)-alpha-D-Man-(1->3)-[alpha-D-Man-(1->2)-alpha-D-Man-(1->3)-[alpha-D-Man-(1->2)-alpha-D-Man-(1->6)]-alpha-D-Man-(1->6)]-beta-D-Man-(1->4)-beta-D-GlcNAc-(1->4)-alpha-D-GlcNAc-diphospho-di-trans,poly-cis-dolichol + a di-trans,poly-cis-dolichyl phosphate + H(+)
Other names: Dol-P-Man:Man8GlcNAc2-PP-Dol alpha-1,2-mannosyltransferase
Comments:
- The formation of N-glycosidic linkages of glycoproteins involves the ordered assembly of the common Glc3Man9GlcNAc2 core-oligosaccharide on the lipid carrier dolichyl diphosphate.
- Early mannosylation steps occur on the cytoplasmic side of the endoplasmic reticulum with GDP-Man as donor, the final reactions from Man5GlcNAc2-PP-Dol to Man9Glc-NAc2-PP-Dol on the lumenal side use dolichyl beta-D-mannosyl phosphate.
- ALG9 mannosyltransferase catalyzes the addition of two different alpha-1,2-mannose residues - the addition of alpha-1,2-mannose to Man6GlcNAc2-PP-Dol (EC 2.4.1.259) and the addition of alpha-1,2-mannose to Man8GlcNAc2-PP-Dol (EC 2.4.1.261).
- Formerly EC 2.4.1.130.
Class: Transferases (EC 2.-.-.-) > Glycosyltransferases (EC 2.4.-.-) > Hexosyltransferases (EC 2.4.1.-)
Rhea reactions: an alpha-D-Man-(1->2)-alpha-D-Man-(1->2)-alpha-D-Man-(1->3)-[alpha-D-Man-(1->2)-alpha-D-Man-(1->3)-[alpha-D-Man-(1->6)]-alpha-D-Man-(1->6)]-beta-D-Man-(1->4)-beta-D-GlcNAc-(1->4)-alpha-D-GlcNAc-diphospho-di-trans,poly-cis-dolichol + a di-trans,poly-cis-dolichyl beta-D-mannosyl phosphate = an alpha-D-Man-(1->2)-alpha-D-Man-(1->2)-alpha-D-Man-(1->3)-[alpha-D-Man-(1->2)-alpha-D-Man-(1->3)-[alpha-D-Man-(1->2)-alpha-D-Man-(1->6)]-alpha-D-Man-(1->6)]-beta-D-Man-(1->4)-beta-D-GlcNAc-(1->4)-alpha-D-GlcNAc-diphospho-di-trans,poly-cis-dolichol + a di-trans,poly-cis-dolichyl phosphate + H(+) (RHEA:29539)
Pathways recorded on its proteins:
- Protein modification; protein glycosylation (7)

Swiss-Prot proteins (7 in 7 organisms):
- Arabidopsis thaliana (Mouse-ear cress): ALG9 (Q9FZ49)
- Caenorhabditis elegans: algn-9 (P54002)
- Drosophila melanogaster (Fruit fly): Alg9 (Q9VBV8)
- Homo sapiens (Human): ALG9 (Q9H6U8)
- Mus musculus (Mouse): Alg9 (Q8VDI9)
- Saccharomyces cerevisiae (strain ATCC 204508 / S288c) (Baker's yeast): ALG9 (P53868)
- Schizosaccharomyces pombe (strain 972 / ATCC 24843) (Fission yeast): alg9 (Q9P7Q9)
